Uncharacterized protein YjjW (yjjW, b4379, UniProt P39409)

Organism: Escherichia coli K-12 MG1655
EC: 1.97.1.-
General function: glucose metabolic process

Gene Ontology
Function: 4 iron, 4 sulfur cluster binding; glucose metabolic process; metal ion binding; oxidoreductase activity